EC 3.4.19.13: glutathione gamma-glutamate hydrolase (BRENDA) (part 2 of 2)
Reaction: a glutathione-S-conjugate + H2O = an (L-cysteinylglycine)-S-conjugate + L-glutamate

Expression:
- transcripts encoding Sclerotinia sclerotiorum gamma-glutamyl transpeptidase accumulate specifically during sclerotium, apothecium, and compound appressorium development; Sclerotinia sclerotiorum [Li 2012]

Localisation:
- cell surface; Homo sapiens [Terzyan 2015]
- extracellular; Aspergillus nidulans, Bacillus licheniformis, Bacillus subtilis, Bacillus amyloliquefaciens, Bacillus velezensis [Spitzmüller 2016, Lee 2017]
- periplasm; Helicobacter pylori, Pseudomonas fluorescens, Pseudomonas protegens [Shibayama 2007, Kushwaha 2014]
- vacuole; Saccharomyces cerevisiae, Arabidopsis thaliana [Mehdi 2001, Grzam 2007, Ohkama-Ohtsu 2008]

Source tissue:
- isoform GGT3 is transcribed at relatively high levels in all parts of the plant. It is a major contributor to total enzymic activity in roots, but a relatively minor contributor in other tissues; Arabidopsis thaliana [Ohkama-Ohtsu 2008]
- ARL-15C1 cell (nontumorigenic cell line, low level of gamma-glutamyltranspeptidase); Rattus norvegicus [Meredith 1986]
- ARL-16T2 cell (tumorigenic cell line, high level of gamma-glutamyl transpeptidase); Rattus norvegicus [Meredith 1986]
- culture condition (fermentation broth of carbon stressed cultures); Aspergillus nidulans [Spitzmüller 2016]
- HeLa cell; Homo sapiens [Hultberg 2005]
- Hep-G2 cell; Homo sapiens [Hultberg 2005]
- kidney; Bos taurus, Sus scrofa [Grillo 2008, Ito 2014]
- leaf; Toona sinensis [Liu 2016]
- liver; Rattus norvegicus [Grillo 2008]
- LLC-PK-1 cell; Sus scrofa [Ito 2014]
- root (isoform GGT3 is a major contributor to total enzymic activity in roots, but a relatively minor contributor in other tissues); Arabidopsis thaliana [Ohkama-Ohtsu 2008]

Post-translational modification:
- proteolytic modification (enzyme is expressed as a 60-kDa inactive precursor that must undergo autocatalytic processing to generate a 40-kDa/20-kDa heterodimer with full gamma-glutamyl amide bond hydrolase activity. The new N-terminus of the processed enzyme, Thr380, is the catalytic nucleophile in both the autoprocessing and enzymatic reactions); Helicobacter pylori [Boanca 2007]
- proteolytic modification (protein is processed to subunits of 23000 and 40000 Da); Pseudomonas fluorescens, Pseudomonas protegens [Kushwaha 2014]
- proteolytic modification (the GGT heterodimeric enzyme is generated via autocatalytic cleavage from a precursor); Bacillus licheniformis, Bacillus subtilis, Bacillus velezensis [Lee 2017]
- proteolytic modification (the two separate polypeptide chains of 45.7 and 19.7 kDa forming the GGT heterodimeric enzyme are generated via autocatalytic cleavage from a precursor); Bacillus amyloliquefaciens [Lee 2017]
- proteolytic modification enzymes undergoes autocatalytic processing. Crystallization data; Escherichia coli [Okada 2006]

Variants:
- DELTAY385-E398 (no autocatalytic processing, no catalytic activity); Bacillus licheniformis [Chi 2014]
- DELTAY385-I387 (mutant is able to autoprocess itself, leading to the formation of a small and a large subunit with masses of about 41 kDa and 22 kDa, respectively. Mutant shows increase in catalytic efficiency); Bacillus licheniformis [Chi 2014]
- DELTAY385-I396 (mutant is able to autoprocess itself, albeit slowly, leading to the formation of a small and a large subunit with masses of about 41 kDa and 22 kDa, respectively. Mutant shows decrease in catalytic efficiency); Bacillus licheniformis [Chi 2014]
- DELTAY385-K394 (mutant is able to autoprocess itself, albeit slowly, leading to the formation of a small and a large subunit with masses of about 41 kDa and 22 kDa, respectively. Mutant shows decrease in catalytic efficiency); Bacillus licheniformis [Chi 2014]
- DELTAY385-P391 (mutant is able to autoprocess itself, albeit slowly, leading to the formation of a small and a large subunit with masses of about 41 kDa and 22 kDa, respectively. Mutant shows decrease in catalytic efficiency); Bacillus licheniformis [Chi 2014]
- DELTAY385-V388 (mutant is able to autoprocess itself, leading to the formation of a small and a large subunit with masses of about 41 kDa and 22 kDa, respectively. Mutant shows increase in catalytic efficiency); Bacillus licheniformis [Chi 2014]
- T391A unable to undergo autocatalytic processing, crystallization data; Escherichia coli [Okada 2006]
- T398A (mutation results in an enzyme that is fully capable of autoprocessing but is devoid of enzymatic activity); Helicobacter pylori [Boanca 2007]
- T398S (retains considerable enzymatic activity, but hydrolysis rates are reduced about 5fold relative to wild-type enzyme and overall catalyticefficiency is diminished by nearly an order of magnitude); Helicobacter pylori [Boanca 2007]
- V272A (natural variant of the human enzyme); Homo sapiens [Terzyan 2015]

Subunits:
- x * 45000 + x * 22000, SDS-PAGE, all the enzyme variants are of the same molecular weight with large subunit located around 45 kDa and small subunit at 22 kDa; Bacillus licheniformis [Bindal 2017]
- dimer (1 * 23000 + 1 * 40000, SDS-PAGE); Pseudomonas fluorescens [Kushwaha 2014]
- dimer (1 * 40000, plus 1 * 20000, SDS-PAGE); Helicobacter pylori [Boanca 2007]
- heterodimer; Bacillus licheniformis, Bacillus subtilis, Bacillus velezensis [Lee 2017]
- heterodimer (1 * 45700 + 1 * 19700, recombinant extracellular C-terminally His6-tagged enzyme, SDS-PAGE); Bacillus amyloliquefaciens [Lee 2017]
- heterodimer (1 * 64000 + 1 * 26000, SDS-PAGE); Toona sinensis [Liu 2016]

Molecular weight:
- 20000 Da (1 * 40000, plus 1 * 20000, SDS-PAGE); Helicobacter pylori [Boanca 2007]
- 23000 Da (and 40000, SDS-PAGE, small and large subunit); Pseudomonas fluorescens [Kushwaha 2014]
- 40000 Da (1 * 40000, plus 1 * 20000, SDS-PAGE); Helicobacter pylori [Boanca 2007]
- 40000 Da (and 23000, SDS-PAGE, large and small subunit); Pseudomonas fluorescens [Kushwaha 2014]
- 57330 Da (unprocessed protein, calculated); Pseudomonas fluorescens [Kushwaha 2014]
- 64509 Da (sequence calculation); Bacillus amyloliquefaciens [Lee 2017]
- 90100 Da (gel filtration); Toona sinensis [Liu 2016]

pH optimum:
- 10 (comparable activities at both pH 9.0 and pH 10.0. A similar pattern is observed for R109S); Bacillus licheniformis [Bindal 2017]
- 7; Toona sinensis [Liu 2016]
- 7-9.3 (hydrolysis activity is optimal and almost constant within); Helicobacter pylori [Shibayama 2007]
- 8; Pseudomonas fluorescens, Pseudomonas protegens, Aspergillus nidulans [Kushwaha 2014, Spitzmüller 2016]
- 8 (pH-optimum of mutant enzyme R109M); Bacillus licheniformis [Bindal 2017]
- 9 (assay at); Bacillus licheniformis, Bacillus subtilis, Bacillus amyloliquefaciens, Bacillus velezensis [Lee 2017]
- 9 (comparable activities at both pH 9.0 and pH 10.0. A similar pattern is observed for R109S. Mutant enzyme R109K shows a sharp pH-optimum at pH 9.0); Bacillus licheniformis [Bindal 2017]
- 9 (wild-type as well as deletion mutants); Bacillus licheniformis [Chi 2014]

pH range:
- 3-10 (optimum activity at pH 7.0, 80% of maximal activity at pH 6.5-8.0, and residual activity sharply decreased to less than 50% at above pH 10.0 or below pH 4.0); Toona sinensis [Liu 2016]
- 4-12; Pseudomonas fluorescens, Pseudomonas protegens [Kushwaha 2014]

Temperature optimum:
- 40 °C (assay at); Bacillus licheniformis, Bacillus subtilis, Bacillus amyloliquefaciens, Bacillus velezensis [Lee 2017]
- 45 °C; Aspergillus nidulans [Spitzmüller 2016]
- 50 °C; Pseudomonas fluorescens, Pseudomonas protegens [Kushwaha 2014]
- 60 °C; Toona sinensis [Liu 2016]
- 60 °C (optimum of wild-type enzyme, mutant enzyme R109K and R109M); Bacillus licheniformis [Bindal 2017]
- 70 °C (optimum of mutant enzyme R109S); Bacillus licheniformis [Bindal 2017]

Temperature range:
- 20-70 °C (activity range, optimum activity at 70°C, relative activities at 30°C and 70°C are approximately 88.86% and 92.75% of the maximal activity, respectively); Toona sinensis [Liu 2016]
- 30-60 °C; Pseudomonas fluorescens, Pseudomonas protegens [Kushwaha 2014]

Thermal stability:
- inactivating the enzyme with 2-amino-4-[[3-(carboxymethyl)phenyl](methyl)phosphono]-butanoic acid stabilizes the structure of the enzyme. It increases the melting temperature of the enzyme by about 20°C at all pH levels tested independent of the buffer; Homo sapiens [Terzyan 2015]
- 20-70 °C (purified native enzyme, the enzyme retains more than 88% of its activity at 20-70°C, but the enzyme activity is significantly decreased at temperatures above 70°C); Toona sinensis [Liu 2016]
- 40-60 °C (thermal stability of BaGGT469 is extremely low and its residual activity is completely lost within 10 min at 60°C. But BaGGT469 is quite stable in the presence of substrate at 40°C); Bacillus amyloliquefaciens [Lee 2017]
- 45.3-47.9 °C (melting temoeratures of deletion mutants); Bacillus licheniformis [Chi 2014]
- 50 °C (24 h, 50% residual activity); Pseudomonas fluorescens [Kushwaha 2014]
- 50 °C (t1/2: 176 min (mutant enzyme R109M), 16.5 min (mutant enzyme R109S), 69.3 min (wild-type enzyme), 19.8 min (mutant enzyme R109K)); Bacillus licheniformis [Bindal 2017]
- 51 °C (melting temperature of the enzyme in bicine buffer, pH 10.0); Homo sapiens [Terzyan 2015]
- 55 °C (melting temperature of the enzyme in BisTris buffer, pH 5.0); Homo sapiens [Terzyan 2015]
- 58 °C (melting temperature of the enzyme in sodium citrate buffer, pH 6.7); Homo sapiens [Terzyan 2015]
- 60 °C (or above, melting temerature of wild-type); Bacillus licheniformis [Chi 2014]
- 70.5 °C (melting temperature of the enzyme inactivated with 2-amino-4-[[3-(carboxymethyl)phenyl](methyl)phosphono]-butanoic acid in BisTris buffer, pH 5.0); Homo sapiens [Terzyan 2015]
- 71 °C (melting temperature of the enzyme inactivated with 2-amino-4-[[3-(carboxymethyl)phenyl](methyl)phosphono]-butanoic acid in bicine buffer, pH 10.0); Homo sapiens [Terzyan 2015]
- 75 °C (melting temperature of the enzyme inactivated with 2-amino-4-[[3-(carboxymethyl)phenyl](methyl)phosphono]-butanoic acid in sodium citrate buffer, pH 6.7); Homo sapiens [Terzyan 2015]

Stability:
- mutant enzyme R109M shows high salt stability with almost no loss in activity even in the presence of 20% (w/v) NaCl whereas wild-type enzyme and mutant enzyme R109K retain only 50% of residual activity; Bacillus licheniformis [Bindal 2017]

Crystal structure:
- crystals of are grown at room temperature by vapor diffusion with the hanging drop method. For crystallization studies, the natural variant V272A of the human enzyme is expressed in Pichia pastoris strain X-33, purified, and deglycosylated. Crystal structures of human enzyme, including the free enzyme, inhibitor-bound transition states, and glutamate-bound enzyme. Crystal structures of human gamma-glutamyl transpeptidase show conformational changes within the active site as the enzyme progresses from the free enzyme to inhibitor bound tetrahedral transition states and finally to the glutamate bound structure prior to the release of this final product of the reaction. The structure of the apoenzyme shows flexibility within the active site. The serine-borate-bound enzyme crystal structure demonstrates that serine-borate occupies the active site of the enzyme, resulting in an enzyme-inhibitor complex that replicates the enzyme's tetrahedral intermediate/transition state. The structure of 2-amino-4-[[3-(carboxymethyl)phenyl](methyl)phosphono]-butanoic acid-bound enzyme reveals its interactions with the enzyme and why neutral phosphonate diesters are more potent inhibitors than monoanionic phosphonates; Homo sapiens [Terzyan 2015]
- in complex with acivicin, to 1.8 A resolution. Acivicin is bound covalently through its C3 atom with sp2 hybridization to Thr403 Ogamma, the catalytic nucleophile of the enzyme; Bacillus subtilis [Ida 2014]
- mutant T391A, unable to undergo autocatalytic processing, at 2.55 A resolution. Structural comparison of the precursor and mature protein demonstrates that the structures of the core regions in the two proteins are unchanged, with marked differences near the active site. In the precursor, the segment corresponding to the C-terminal region of the L-subunit occupies the site where the loop, residues 438-449, forms the lid of the gamma-glutamyl group-binding pocket in the mature enzyme. Upon cleavage of the N-terminal peptide bond of Thr391, the newly produced C-terminus, residues 375–390, flips out, allowing the 438-449 segment to form the gamma-glutamyl group-binding pocket. A water molecule is located near the carbonyl carbon atom of Gln-390. The spatial arrangement around the water and Thr391 relative to the scissile peptide bond appears suitable for the initiation of autocatalytic processing; Escherichia coli [Okada 2006]
- to 1.9 A resolution. The refined model contains two 40-kDa/20-kDa heterodimers in the asymmetric unit and has structural features comparable with other N-terminal nucleophile hydrolases. Autoprocessing of the enzyme leads to a large conformational change, with the loop preceding the catalytic residue Thr380 moving more than 35 A, thus relieving steric constraints that likely limit substrate binding. Cleavage of the proenzyme results in the formation of a threonine-threonine dyad comprised of Thr380 and Thr398. The hydroxyl group of Thr398 is located equidistant from the alpha-amino group and hydroxyl side chain of Thr380; Helicobacter pylori [Boanca 2007]
- to 1.95 A resolution. The enzyme has a stacked alphabetabetaalpha fold comprising the large and small subunits, similar to the folds seen in members of the N-terminal nucleophile hydrolase superfamily. The active site residue Thr391, the N-terminal residue of the small subunit, is located in the groove, from which the pocket for gamma-glutamyl moiety binding follows. The gamma-glutamyl-enzyme intermediate and the structure of the complex with L-glutamate reveal how the gamma-glutamyl moiety and L-glutamate are recognized by the enzyme. A water molecule is seen on the carbonyl carbon of the gamma-glutamyl-Thr391 O bond in the intermediate that is to be hydrolyzed. The residues essential for enzymic activity, i.e. Arg114, Asp433, Ser462, and Ser463, are all involved in the binding of the gamma-glutamyl moiety; Escherichia coli [Okada 2007]

Cloning:
- expression in Escherichia coli; Helicobacter pylori [Shibayama 2007]
- expression in Escherichia coli BL21 (DE3); Bacillus licheniformis [Bindal 2017]
- expression in NIH/3T3 cell; Homo sapiens [Hanigan 1993]
- expression in V79 fibroblast cell; Homo sapiens [Enoiu 2002, Accaoui 2000]
- gene BaGGT469, DNA and amino acid sequence determination and analysis, sequence comparisons, recombinant expression of extracellular C-terminally His6-tagged enzyme in Bacillus subtilis strain KCTC 3135 and in Escherichia coli strain BL21(DE3); Bacillus amyloliquefaciens [Lee 2017]
- gene BaGGT469, sequence comparisons, recombinant expression of extracellular C-terminally His6-tagged enzyme in Escherichia coli strain BL21(DE3); Bacillus licheniformis, Bacillus velezensis [Lee 2017]
- gene BsGGT168, sequence comparisons, recombinant expression of extracellular C-terminally His6-tagged enzyme in Escherichia coli strain BL21(DE3); Bacillus subtilis [Lee 2017]
- the natural variant V272A of the human enzyme is expressed in Pichia pastoris strain X-33; Homo sapiens [Terzyan 2015]

Purification:
- for crystallization studies, the natural variant V272A of the human enzyme is expressed in Pichia pastoris strain X-33, purified, and deglycosylated; Homo sapiens [Terzyan 2015]
- native enzyme 40.7fold from leaves by ammonium sulfate fractionation, dialysis, and gel filtration; Toona sinensis [Liu 2016]
- recombinant extracellular C-terminally His6-tagged enzyme from Escherichia coli strain BL21(DE3) by nickel affinity chromatography; Bacillus licheniformis, Bacillus subtilis, Bacillus amyloliquefaciens, Bacillus velezensis [Lee 2017]
- recombinant protein; Helicobacter pylori [Shibayama 2007]

Application:
- diagnostics (ultrasensitive detection of glutathione according to its hydrolysis by gamma-glutamyl transpeptidase and the as-prepared simple and robust LC-based sensing platform has potentials in the diagnosis of glutathione-related diseases, e.g. cancer, liver damage, and malignant neoplasms); Homo sapiens [Zhou 2018]
- medicine (lysate from a gamma-glutamyl transpeptidase Ggt mutant strain shows a decrease of the capacity to inhibit Jurkat T cell proliferation. Incubation of Jurkat T cells with recombinantly expressed Ggt results in an impaired proliferation, and cell death is involved. A similar but more pronounced inhibitory effect is also seen on primary murine CD4+ T cells, CD8+ T cells, and CD19+ B cells. Supplementation with glutamine restores normal proliferation of the cells, whereas supplementation with reduced glutathione strengthens the enzyme-mediated inhibition of proliferation. Ggt treatment abolishes secretion of IL-4 and IL-17 by CD4+ T cells, without affecting secretion of IFN-gamma. Helicobacter suis outer membrane vesicles are a possible delivery route of Ggt to lymphocytes residing in the deeper mucosal layers); Helicobacter suis [Zhang 2013]
- medicine (pharmacokinetics of S-(2-(4-chlorophenoxy)-2-methylpropanoyl)glutathione, i.e. clofibryl-S-acyl-glutathione, in urine of rats. gamma-Glutamyltransferase-mediated degradation of S-(2-(4-chlorophenoxy)-2-methylpropanoyl)glutathione leads primarily to the formation and excretion of clofibryl-N-acyl-cysteine products rather than the S-acyl-N-acetylcysteine conjugate. Clofibryl-S-acyl-glutathione is degraded to clofibryl-N-acyl-cysteinylglycine, clofibril-N-acyl-cysteine and their respective S-methylated products. The mercapturic acid conjugate is found as a minor product); Rattus norvegicus [Grillo 2001]
- medicine (the metabolism of S-(5-hydroxy-2-pentyltetrahydrofuran-3-yl)glutathione in the V79 GGT cell line is associated with a considerable increase of cytotoxicity. The cytotoxic effect is dose- and time-dependent, with 100% cellular death at 200 mM S-(5-hydroxy-2-pentyltetrahydrofuran-3-yl)glutathione after 24 h incubation in V79 GGT cells); Homo sapiens [Enoiu 2002]
- medicine (the relatively small increase of glutathione amount in the presence of oxidative and electrophilic agents such as hydrogen peroxide or N-ethylmaleimide compared to other thiol reactive agents is not due to increased gamma-glutamyltranspeptidase-mediated degradation of glutathione); Homo sapiens [Hultberg 2005]
- medicine (treatment of rats with diclofenac results in accumulation of diclofenac-N-acyl-cysteinylglycine and diclofenac-N-acyl-cysteine in bile, albeit only about 1% of the administered dose of diclofenac within 6 h); Rattus norvegicus [Grillo 2008]

Names used:
- see also EC 2.3.2.2; Toona sinensis, Bacillus licheniformis, Bacillus subtilis, Bacillus amyloliquefaciens, Bacillus velezensis [Liu 2016, Lee 2017]
- At4g29210 (locus name); Arabidopsis thaliana [Grzam 2007, Ohkama-Ohtsu 2008]
- BaGGT42; Bacillus velezensis [Lee 2017]
- BaGGT469; Bacillus amyloliquefaciens [Lee 2017]
- BlGGT13; Bacillus licheniformis [Lee 2017]
- BsGGT168; Bacillus subtilis [Lee 2017]
- gamma-glutamyl transpeptidase; Homo sapiens, Rattus norvegicus [Wickham 2011, Meredith 1986]
- gamma-glutamyl-transpeptidase; Toona sinensis [Liu 2016]
- gamma-GT; Homo sapiens [Zhou 2018]
- GGT; Helicobacter suis, Toona sinensis [Zhang 2013, Liu 2016]
- GGT-1; Homo sapiens [Wisnewski 2016]
- GGT1; Homo sapiens [Wickham 2011, Terzyan 2015]
- GGT3; Arabidopsis thaliana [Ohkama-Ohtsu 2008]
- GGT4; Arabidopsis thaliana [Grzam 2007, Ohkama-Ohtsu 2008]
- GGT5; Homo sapiens [Wickham 2011]
- hp1118; Helicobacter pylori [Shibayama 2007]

References:
[Mehdi 2001] Mehdi, K.; Thierie, J.; Penninckx, M.J. gamma-Glutamyl transpeptidase in the yeast Saccharomyces cerevisiae and its role in the vacuolar transport and metabolism of glutathione (2001), Biochem. J., 359, 631-637.
[Okada 2007] Okada, T.; Suzuki, H.; Wada, K.; Kumagai, H.; Fukuyama, K. Crystal structure of the gamma-glutamyltranspeptidase precursor protein from Escherichia coli. Structural changes upon autocatalytic processing and implications for the maturation mechanism (2007), J. Biol. Chem., 282, 2433-2439.
[Okada 2006] Okada, T.; Suzuki, H.; Wada, K.; Kumagai, H.; Fukuyama, K. Crystal structures of gamma-glutamyltranspeptidase from Escherichia coli, a key enzyme in glutathione metabolism, and its reaction intermediate (2006), Proc. Natl. Acad. Sci. USA, 103, 6471-6476.
[Grzam 2007] Grzam, A.; Martin, M.N.; Hell, R.; Meyer, A.J. gamma-Glutamyl transpeptidase GGT4 initiates vacuolar degradation of glutathione S-conjugates in Arabidopsis (2007), FEBS Lett., 581, 3131-3138.
[Ohkama-Ohtsu 2008] Ohkama-Ohtsu, N.; Oikawa, A.; Zhao, P.; Xiang, C.; Saito, K.; Oliver, D.J. A gamma-glutamyl transpeptidase-independent pathway of glutathione catabolism to glutamate via 5-oxoproline in Arabidopsis (2008), Plant Physiol., 148, 1603-1613.
[Grillo 2008] Grillo, M.P.; Hua, F.; March, K.L.; Benet, L.Z.; Knutson, C.G.; Ware, J.A. Gamma-glutamyltranspeptidase-mediated degradation of diclofenac-S-acyl-glutathione in vitro and in vivo in rat (2008), Chem. Res. Toxicol., 21, 1933-1938.
[Wickham 2011] Wickham, S.; West, M.; Cook, P.; Hanigan, M. Gamma-glutamyl compounds: Substrate specificity of gamma-glutamyl transpeptidase enzymes (2011), Anal. Biochem., 414, 208-214.
[Enoiu 2002] Enoiu, M.; Herber, R.; Wennig, R.; Marson, C.; Bodaud, H.; Leroy, P.; Mitrea, N.; Siest, G.; Wellman, M. gamma-Glutamyltranspeptidase-dependent metabolism of 4-hydroxynonenal-glutathione conjugate (2002), Arch. Biochem. Biophys., 397, 18-27.
[Accaoui 2000] Accaoui, M.; Enoiu, M.; Mergny, M.; Masson, C.; Dominici, S.; Wellman, M.; Visvikis, A. Gamma-glutamyltranspeptidase-dependent glutathione catabolism results in activation of NF-kB (2000), Biochem. Biophys. Res. Commun., 276, 1062-1067.
[Hanigan 1993] Hanigan, M.; Ricketts, W. Extracellular glutathione is a source of cysteine for cells that express gamma-glutamyl transpeptidase (1993), Biochemistry, 32, 6302-6306.
[Hultberg 2005] Hultberg, M.; Hultberg, B. Glutathione turnover in human cell lines in the presence of agents with glutathione influencing potential with and without acivicin inhibition of gamma-glutamyltranspeptidase (2005), Biochim. Biophys. Acta, 1726, 42-47.
[Grillo 2001] Grillo, M.; Benet, L. Interaction of gamma-glutamyltranspeptidase with clofibryl-S-acyl-glutathione in vitro and in vivo in rat (2001), Chem. Res. Toxicol., 14, 1033-1040.
[Meredith 1986] Meredith, M.; Williams, G. Intracellular glutathione cycling by gamma-glutamyl transpeptidase in tumorigenic and nontumorigenic cultured rat liver cells (1986), J. Biol. Chem., 261, 4986-4992.
[Boanca 2007] Boanca, G.; Sand, A.; Okada, T.; Suzuki, H.; Kumagai, H.; Fukuyama, K.; Barycki, J.J. Autoprocessing of Helicobacter pylori gamma-glutamyltranspeptidase leads to the formation of a threonine-threonine catalytic dyad (2007), J. Biol. Chem., 282, 534-541.
[Shibayama 2007] Shibayama, K.; Wachino, J.; Arakawa, Y.; Saidijam, M.; Rutherford, N.; Henderson, P. Metabolism of glutamine and glutathione via gamma-glutamyltranspeptidase and glutamate transport in Helicobacter pylori: Possible significance in the pathophysiology of the organism (2007), Mol. Microbiol., 64, 396-406.
[Ida 2014] Ida, T.; Suzuki, H.; Fukuyama, K.; Hiratake, J.; Wada, K. Structure of Bacillus subtilis ?-glutamyltranspeptidase in complex with acivicin: diversity of the binding mode of a classical and electrophilic active-site-directed glutamate analogue. (2014), Acta Crystallogr. Sect. D, 70, 607-614.
[Kushwaha 2014] Kushwaha, N.; Srivastava, S. Gamma-glutamyl transpeptidase from two plant growth promoting rhizosphere fluorescent pseudomonads (2014), Antonie van Leeuwenhoek, 105, 45-56.
[Chi 2014] Chi, M.C.; Lo, Y.H.; Chen, Y.Y.; Lin, L.L.; Merlino, A. gamma-Glutamyl transpeptidase architecture: Effect of extra sequence deletion on autoprocessing, structure and stability of the protein from Bacillus licheniformis (2014), Biochim. Biophys. Acta, 1844, 2290-2297.
[Ito 2014] Ito, R.; Ihara, H.; Okada, T.; Ikeda, Y. 1alpha,25-Dihydroxyvitamin D3 enhances gamma-glutamyl transpeptidase activity in LLC-PK1 porcine kidney epithelial cells (2014), Mol. Med. Rep., 10, 2111-2115.
[Li 2012] Li, M.; Liang, X.; Rollins, J. Sclerotinia sclerotiorum gamma-glutamyl transpeptidase (Ss-Ggt1) is required for regulating glutathione accumulation and development of sclerotia and compound appressoria (2012), Mol. Plant Microbe Interact., 25, 412-420.
[Zhang 2013] Zhang, G.; Ducatelle, R.; Pasmans, F.; DHerde, K.; Huang, L.; Smet, A.; Haesebrouck, F.; Flahou, B. Effects of Helicobacter suis gamma-glutamyl transpeptidase on lymphocytes: modulation by glutamine and glutathione supplementation and outer membrane vesicles as a putative delivery route of the enzyme (2013), PLoS ONE, 8, e77966.
[Zhou 2018] Zhou, L.; Kang, Q.; Hu, O.; Yu, L. Ultrasensitive detection of glutathione based on liquid crystals in the presence of gamma-glutamyl transpeptidase (2018), Anal. Chim. Acta, 1040, 187-195 .
[Terzyan 2015] Terzyan, S.S.; Burgett, A.W.; Heroux, A.; Smith, C.A.; Mooers, B.H.; Hanigan, M.H. Human gamma-glutamyl transpeptidase 1 structures of the free enzyme, inhibitor-bound tetrahedral transition states, and glutamate-bound enzyme reveal novel movement within the active site during catalysis (2015), J. Biol. Chem., 290, 17576-17586 .
[Bindal 2017] Bindal, S.; Sharma, S.; Singh, T.P.; Gupta, R. Evolving transpeptidase and hydrolytic variants of gamma-glutamyl transpeptidase from Bacillus licheniformis by targeted mutations of conserved residue Arg109 and their biotechnological relevance (2017), J. Biotechnol., 249, 82-90 .
[Spitzmüller 2016] Spitzmüller, Z.; Gonda, S.; Kiss-Szikszai, A.; Vasas, G.; Pocsi, I.; Emri, T. Characterization of extracellular gamma-glutamyl transpeptidase from Aspergillus nidulans (2016), Mycoscience, 57, 400-403 .
[Wisnewski 2016] Wisnewski, A.V.; Liu, J.; Nassar, A.F. In vitro cleavage of diisocyanate-glutathione conjugates by human gamma-glutamyl transpeptidase-1 (2016), Xenobiotica, 46, 726-732 .
[Liu 2016] Liu, C.; Jia, J.; Wang, H.; Xue, L.; Kong, Y.; Wang, F. Purification and characterization of a flavor-related enzyme, gamma-glutamyl-transpeptidase, from Toona sinensis leaves (2016), J. Hortic. Sci. Biotechnol., 91, 611-618 .
[Lee 2017] Lee, J.; Lee, J.; Nam, G.; Son, B.; Jang, M.; Lee, S.; Hurh, B.; Kim, T. Heterologous expression and enzymatic characterization of gamma-glutamyltranspeptidase from Bacillus amyloliquefaciens (2017), J. Microbiol., 55, 147-152 .